Possible Homo sapiens genes, matched automatically to the figure's text: CASP3, TGFB1, PTGS2, CXCL8, TNF, FAS, JAK2, CHUK, BCL2L1, RB1, RPS6KB1, HSP90AB1, TGFBR1, GSTP1, ITGAV, ITGA4, CD27

Caption: TMYXP's key blood components and mechanisms for treating the elderly CHD. (A) The blood components-hub genes-GO-BP network. (B) The blood components-hub genes-KEGG pathway network. Blue, red, and purple nodes represent blood components, hub genes, and potential mechanisms, respectively
Paper: Network pharmacology to unveil the blood components and mechanisms of Tongmai Yangxin Pills in treating elderly coronary heart disease. Yue Zhang, et al. Front Cardiovasc Med. 2025;12(NA). PMC11865046, F7
Pathway figure: TMYXP's key blood components and mechanisms for treating the elderly CHD
